Relations of Homo sapiens KHDC1L in Comparative Toxicogenomics Database, through Pathway Commons

KHDC1L is affected by Copper [PMID 20971185]; benzo[a]pyrene [PMID 27901495]; methylmercury chloride [PMID 28001369]; valproic acid [PMID 19101580, 28001369].